An enzyme

Reaction
ATP + an [amino-group carrier protein]-C-terminal-[N-(1,4-dicarboxybutyl)-L-glutamine] = ADP + an [amino-group carrier protein]-C-terminal-{N-[1-carboxy-5-oxo-5-(phosphooxy)pentyl]-L-glutamine}

Reactions in KEGG
LysW-gamma-L-alpha-aminoadipate + ATP <=> LysW-gamma-L-alpha-aminoadipyl 6-phosphate + ADP (R09776)

Substrates
ATP; [amino-group carrier protein]-C-terminal-[N-(1,4-dicarboxybutyl)-L-glutamine]

Products
ADP; [amino-group carrier protein]-C-terminal-{N-[1-carboxy-5-oxo-5-(phosphooxy)pentyl]-L-glutamine}

Pathways
Lysine biosynthesis (map00300)
Metabolic pathways (map01100)

This enzyme is [amino-group carrier protein]-L-2-aminoadipate 6-kinase.
EC 2.7.2.17
Class: Transferases > Transferring phosphorus-containing groups > Phosphotransferases with a carboxy group as acceptor
Systematic name: [amino-group carrier protein]-C-terminal-[N-(1,4-dicarboxybutyl)-L-glutamine] 5-O-kinase
Also called: lysZ (gene name); [amino group carrier protein]-C-terminal-N-(1,4-dicarboxybutan-1-yl)-L-glutamine 5-O-kinase; [amino group carrier protein]-L-2-aminoadipate 6-kinase

Comment
The enzyme participates in an L-lysine biosynthetic pathway in certain species of bacteria and archaea.

Orthologs
[amino group carrier protein]-L-2-aminoadipate/L-glutamate 6-kinase (lysZ, argB, K05828)

History
EC 2.7.2.17 created 2020

References
Nishida H et al. A prokaryotic gene cluster involved in synthesis of lysine through the amino adipate pathway: a key to the evolution of amino acid biosynthesis. Genome Res 9:1175-83 (1999) PMID:10613839
Horie A et al. Discovery of proteinaceous N-modification in lysine biosynthesis of Thermus thermophilus. Nat Chem Biol 5:673-9 (2009) PMID:19620981
Ouchi T et al. Lysine and arginine biosyntheses mediated by a common carrier protein in Sulfolobus. Nat Chem Biol 9:277-83 (2013) PMID:23434852
